Organism: Mus musculus
Source: CORUM 5.0

Subunits:
- Epor
- Jak2
- Socs3

Complex: Epor-Jak2-Socs3 complex